Organism: Homo sapiens
Type: enzyme
Location: Isoform Beta-4:Cytoplasm
General function: Involved in sequence-specific DNA binding transcription factor activity
Specific function: This is a receptor for retinoic acid. This metabolite has profound effects on vertebrate development. Retinoic acid is a morphogen and is a powerful teratogen. This receptor controls cell function by directly regulating gene expression
Domains: Hormone_recep (PF00104), zf-C4 (PF00105)

Associated metabolites
all-trans-Retinoic acid; Adapalene (PMID 9204085, 9557255, 9990413, 11752352); Acitretin (PMID 7755585, 11586072, 19144697); Tazarotene (PMID 12942109, 15102095, 9035701, 18034539); Tamibarotene (PMID 17925887, 15843826, 17611697, 15563242)

Gene Ontology
Component: organelle; membrane-bounded organelle; intracellular membrane-bounded organelle; nucleus
Function: cation binding; retinoic acid receptor activity; sequence-specific dna binding transcription factor activity; steroid hormone receptor activity; ligand-dependent nuclear receptor activity; sequence-specific dna binding; dna binding; receptor activity; nucleic acid binding; signal transducer activity; molecular transducer activity; ion binding; metal ion binding; binding; transition metal ion binding; zinc ion binding
Process: biological regulation; regulation of biological process; regulation of metabolic process; regulation of macromolecule metabolic process; regulation of gene expression; regulation of transcription; regulation of transcription, dna-dependent

References
PMID 15489334, PMID 16959974, PMID 2836738, PMID 2825037, PMID 10411930, PMID 1663808, PMID 8275470, PMID 3014347, PMID 2170809, PMID 2833708, PMID 1321662, PMID 8383553

Protein: Retinoic acid receptor beta (gene RARB, UniProt P10826, HMDBP01913, locus 3p24); also called HBV-activated protein, Nuclear receptor subfamily 1 group B member 2, RAR-beta, RAR-epsilon